Organism: Clostridium botulinum (strain Eklund 17B / Type B)

Sub-pathway: riboflavin from 2-hydroxy-3-oxobutyl phosphate and 5-amino-6-(D-ribitylamino)uracil
Step 1 of 2: 6,7-dimethyl-8-ribityllumazine synthase, gene ribH (CLL_A1298), UniProt B2TJ82, EC 2.5.1.78
  (2S)-2-hydroxy-3-oxobutyl phosphate + 5-amino-6-(D-ribitylamino)uracil = 6,7-dimethyl-8-(1-D-ribityl)lumazine + phosphate + 2 H2O + H(+) [RHEA:26152]
  Evidence for the pathway: by sequence model

Pathway: riboflavin biosynthesis (cofactor biosynthesis) in Clostridium botulinum (strain Eklund 17B / Type B).
